# Curdione
KEGG compound C17493

## Properties
* Formula: C15H24O2
* Exact mass: 236.1776
* Mol weight: 236.35

## Cross-references
* CAS: 13657-68-6
* PubChem: 96023839
* KNApSAcK: C00011731
* NIKKAJI: J14.743E
